Role and mechanism of TXNDC5 in disease progression
The role and mechanism of TXNDC5 in disease progression. Mingxia Jiao, et al. Front Immunol. 2024;15:1354952. PMC11019510, F5

Schematic diagram showing the mechanism by which TXNDC5 promotes cancer. (A) TXNDC5 can be upregulated under hypoxia and play a crucial role in anti-apoptosis by regulating hypoxia-induced ROS/ER stress signaling; Hypoxia induce the expression of TXNDC5 through HIF-1α in an miR-200b-dependent manner, and strengthen the interaction between TXNDC5 and AR to promote proliferation and migration (white arrow). (B) Circ_0000517 and circRNA-104718 acted as miR-1296-5p and miR-218-5p competitive endogenous RNAs, respectively, upregulating TXNDC5 expression to promote HCC proliferation and metastasis (blue arrow). (C) HERG1 leads to ESCC proliferation, migration and invasion through TXNDC5 by mediating the PI3K/AKT signaling pathway (green arrow). (D) METTL3 promotes proliferation and metastasis of cervical cancer (CC) cells by upregulating TXNDC5 expression via m6A-reader-dependent way (orange arrow). (E) Highly expressed TXNDC5 can promote angiogenesis by inhibiting the expression of SERPINF1 and TRAF1 (red arrow).

Candidate Homo sapiens genes, from OCR of the figure and alias matching: AR, NDUFA13, TXNDC5
